Regulated entity: TERF1
Type: protein
Organism: Homo sapiens
Identifier: P54274
Protein name: Telomeric repeat-binding factor 1

Curated causal relations that act on it:
- NCAPH2 (Condensin-2 complex subunit H2) up-regulates the activity of TERF1 by binding.
  Evidence (PMID 31026066; Homo sapiens, HeLa cell): Taken together these observations suggest that NCAPH2 promotes telomere stability, possibly through a direct interaction with the TRF1 shelterin component, and prevents telomere dysfunction resulting from impaired DNA replication.
- ATM (Serine-protein kinase ATM) up-regulates the activity of TERF1 by phosphorylation at Ser219 (SKLLMIIsQKDTFHS).
  Evidence (PMID 11375976; Homo sapiens, HeLa cell): Telomeric protein pin2/trf1 as an important atm target in response to double strand dna breaks. activated atm directly phosphorylated pin2/trf1 preferentially on the conserved ser(219)-gln site in vitro and in vivo.
- AURKB (Aurora kinase B) up-regulates the activity of TERF1 by phosphorylation at Ser404 (KYGEGNWsKILLHYK).
  Evidence (PMID 29040668; in vitro): Our data indicate that AURKB can phosphorylate the integral telomere DNA-binding Shelterin protein TERF1 at S404 (within the DNA-binding domain) in vitro .
- CSNK2A1 (Casein kinase II subunit alpha) up-regulates TERF1 by phosphorylation at Thr122 (LTACQLRtIYICQFL).
  Evidence (PMID 18347021; Homo sapiens): Regulation of telomeric repeat binding factor 1 binding to telomeres by casein kinase 2-mediated phosphorylation. Mapping of the ck2 target site identified threonine 122 as a substrate in trf1. A threonine to alanine change at this position led to a diminished dna binding due to reduced dimerization of trf1.
- NEK7 (Serine/threonine-protein kinase Nek7) up-regulates the quantity of TERF1 by phosphorylation at Ser114 (AIIHGLSsLTACQLR).
  Evidence (PMID 28216227; Homo sapiens): Furthermore, we found that Nek7 overexpression could enhance TRF1 protein expression (XREF_FIG), suggesting that Nek7 may regulate TRF1 expression either at the transcription or posttranscriptional levels. We show that Nek7 phosphorylates TRF1 at Ser114 and in turn maintains stability of the shelterin complex at telomeres.
- NEK7 (Serine/threonine-protein kinase Nek7) up-regulates the activity of TERF1 by phosphorylation at Ser114 (AIIHGLSsLTACQLR).
  Evidence (PMID 28216227; Homo sapiens): Using KR-TRF2 to induce telomeric DNA damage, we found that TRF1 degradation was also exacerbated when ATM was inhibited after damage induction (55.2% of mock treated cells) (XREF_FIG), indicating that the ATM signal pathway is required for Nek7 mediated TRF1 stabilization. We show that Nek7 phosphorylates TRF1 at Ser114 and in turn maintains stability of the shelterin complex at telomeres.
- NEK7 (Serine/threonine-protein kinase Nek7) stabilizes TERF1 by phosphorylation at Ser114 (AIIHGLSsLTACQLR).
  Evidence (PMID 28216227; Homo sapiens, HeLa cell; done): Mechanistically, Nek7 interacts with and phosphorylates TRF1 on Ser114, which prevents TRF1 from binding to Fbx4, an Skp1-Cul1-F box E3 ligase subunit, thereby alleviating proteasomal degradation of TRF1, leading to a stable association of TRF1 with Tin2 to form a shelterin complex.
- PLK1 (Serine/threonine-protein kinase PLK1) up-regulates TERF1 by phosphorylation at Ser435 (KKLKLISsDSED).
  Evidence (PMID 18625707; Homo sapiens): Plk1 phosphorylation of trf1 is essential for its binding to telomeres
- TERB1 (Telomere repeats-binding bouquet formation protein 1) up-regulates the activity of TERF1 by relocalization; acting in TTM complex; target in Shelterin complex.
  Evidence (PMID 33015044; Homo sapiens, HEK-293 cell): The shelterin complex has six proteins, containing TRF1, TRF2, POT1, RAP1, TIN2, and TPP1. The shelterin complex is localized to the chromosome end and protects telomeric DNA (Palm and de Lange, 2008). The TTM complex acts as a "linker" and bridges the LINC and shelterin complexes together. The connection between TTM and shelterin complexes is well-known, which is mediated by TERB1 and TRF1
- TNKS (Poly [ADP-ribose] polymerase tankyrase-1) down-regulates the activity of TERF1 by ADP-ribosylation.
  Evidence (PMID 11739745; in vitro): Tankyrase 1 ADP-ribosylates TRF1, inhibiting its binding to telomeric DNA.
- TNKS2 (Poly [ADP-ribose] polymerase tankyrase-2) down-regulates the activity of TERF1 by ADP-ribosylation.
  Evidence (PMID 11739745; in vitro): Tankyrase 2 poly(ADP-ribosyl)ated itself and TRF1. Overexpression of tankyrase 2 in the nucleus released endogenous TRF1 from telomeres.